Transcription factor: EWSR1 (EWS RNA binding protein 1)
Organism: Homo sapiens
Source: CollecTRI
Content: signed transcription factor to target gene interactions collected from curated and text-mined resources

Activated targets (16):
- POU5F1 (POU class 5 homeobox 1): Pavlidis2021; PMID 15917470
- MITF (melanocyte inducing transcription factor): TRRUST; PMID 12966428
- AURKB (aurora kinase B): ExTRI, NTNU curated; PMID 19074838
- CCND1 (cyclin D1): ExTRI, NTNU curated; PMID 18413612
- PLD1 (phospholipase D1): ExTRI, NTNU curated; PMID 16964281
- TERT (telomerase reverse transcriptase): ExTRI, TRRUST; PMID 14678994
- PLD2 (phospholipase D2): ExTRI, NTNU curated; PMID 16964281
- CCNE1 (cyclin E1): ExTRI, NTNU curated; PMID 15818598
- AURKA (aurora kinase A): ExTRI, NTNU curated; PMID 19074838
- GSTM4 (glutathione S-transferase mu 4): ExTRI, NTNU curated; PMID 19718047
- FGF10 (fibroblast growth factor 10): ExTRI, NTNU curated; PMID 25109552
- GLI1 (GLI family zinc finger 1): ExTRI, NTNU curated; PMID 19189974
- PPARG (peroxisome proliferator activated receptor gamma): ExTRI, NTNU curated; PMID 18855877
- TNC (tenascin C): ExTRI, NTNU curated; PMID 12557222
- UPP1 (uridine phosphorylase 1): ExTRI, NTNU curated; PMID 12874036, 16537893
- MYC (MYC proto-oncogene, bHLH transcription factor): ExTRI, NTNU curated; PMID 11423975, 8164678

Repressed targets (5):
- IGFBP3 (insulin like growth factor binding protein 3): ExTRI, NTNU curated; PMID 15282325, 21531709
- CDKN1A (cyclin dependent kinase inhibitor 1A): ExTRI, NTNU curated; PMID 12560328, 18757425, 20153576
- TGFBR2 (transforming growth factor beta receptor 2): ExTRI, TRRUST; PMID 10508522, 10749119, 14534527
- CDKN1C (cyclin dependent kinase inhibitor 1C): ExTRI, NTNU curated; PMID 11423975, 20933505
- PHLDA1 (pleckstrin homology like domain family A member 1): TRRUST; PMID 22323082

Targets with no sign in the literature, counted as activated by default (39):
- CD99 (CD99 molecule (Xg blood group)): ExTRI; PMID 22986530
- SLC29A4 (solute carrier family 29 member 4): ExTRI, NTNU curated; PMID 18523561
- PTPN13 (protein tyrosine phosphatase non-receptor type 13): ExTRI; PMID 15782144
- IGF1R (insulin like growth factor 1 receptor): ExTRI; PMID 11896622
- GJA1 (gap junction protein alpha 1): ExTRI; PMID 23313578
- SF1 (splicing factor 1): ExTRI; PMID 9660765
- EWSR1 (EWS RNA binding protein 1): ExTRI; PMID 10975680, 12527906, 16206264, 19212622
- DKK1 (dickkopf Wnt signaling pathway inhibitor 1): ExTRI; PMID 20019092, 20933505
- EZH2 (enhancer of zeste 2 polycomb repressive complex 2 subunit): ExTRI; PMID 19289832, 19502792
- CDKN1B (cyclin dependent kinase inhibitor 1B): ExTRI; PMID 14871979
- NR0B1 (nuclear receptor subfamily 0 group B member 1): ExTRI, TRRUST; PMID 16206264, 18591936, 18626011
- CFL1 (cofilin 1): ExTRI; PMID 23831569
- DKK2 (dickkopf Wnt signaling pathway inhibitor 2): ExTRI; PMID 19247449
- AKT1S1 (AKT1 substrate 1): ExTRI; PMID 22241085
- EGR2 (early growth response 2): TRRUST; PMID 22327514
- COL11A2 (collagen type XI alpha 2 chain): ExTRI; PMID 12554743
- EYA3 (EYA transcriptional coactivator and phosphatase 3): ExTRI; PMID 22723308
- BCL2L1 (BCL2 like 1): ExTRI; PMID 12432261
- MDM2 (MDM2 proto-oncogene): ExTRI; PMID 20153576
- ABCC3 (ATP binding cassette subfamily C member 3): ExTRI; PMID 18523561
- SH3RF1 (SH3 domain containing ring finger 1): ExTRI; PMID 12527906
- ID2 (inhibitor of DNA binding 2): ExTRI; PMID 12527902
- SST (somatostatin): ExTRI; PMID 10766345
- CAV1 (caveolin 1): ExTRI; PMID 17047056
- SNAP25 (synaptosome associated protein 25): ExTRI; PMID 15021903
- CSF1R (colony stimulating factor 1 receptor): ExTRI; PMID 18453593
- FLI1 (Fli-1 proto-oncogene, ETS transcription factor): ExTRI; PMID 10975680, 16206264
- ITSN1 (intersectin 1): ExTRI; PMID 20153576
- MIR145 (microRNA 145): ExTRI; PMID 21217773
- POU4F1 (POU class 4 homeobox 1): ExTRI, TRRUST; PMID 15021903, 15147979
- STYXL1 (serine/threonine/tyrosine interacting like 1): ExTRI; PMID 15735734
- HNF4A (hepatocyte nuclear factor 4 alpha): ExTRI; PMID 20019092
- CASP3 (caspase 3): ExTRI; PMID 20103643
- ATF1 (activating transcription factor 1): ExTRI, TRRUST; PMID 12527906, 9569031
- CREBBP (CREB binding lysine acetyltransferase): ExTRI; PMID 12459554, 8552387
- MMP1 (matrix metallopeptidase 1): ExTRI; PMID 14550555
- MPPED2 (metallophosphoesterase domain containing 2): ExTRI; PMID 19189974
- CCK (cholecystokinin): TRRUST; PMID 17438102
- L1CAM (L1 cell adhesion molecule): ExTRI; PMID 15782144
